Integrating Genomics and Proteomics Data to Predict Drug Effects Using Binary Linear Programming
Integrating Genomics and Proteomics Data to Predict Drug Effects Using Binary Linear Programming. Zhiwei Ji, et al. PLoS One. 2014;9(7):e102798. PMC4103865, F2

(A) The MCF7 generic pathway map included some important classic pathways. The edges with green color were potential downstream pathways of some compounds. (B) After optimization via BLP, the red nodes and grey dash lines were removed from generic pathway map so that the cell-specific pathways were obtained.

Possible Homo sapiens genes, matched automatically to the figure's text: INSR, FOS, FAS, BAD, EEF2
Possible Mus musculus genes, matched automatically to the figure's text: Insr, Lar, ras, Fos, Fas, Bad, Eef2
